Putative triterpenoid saponins biosynthetic pathway downstream of 2,3-oxidosqualene in I
Triterpenoid Saponin Biosynthetic Pathway Profiling and Candidate Gene Mining of the Ilex asprella Root Using RNA-Seq. Xiasheng Zheng, et al. Int J Mol Sci. 2014 Apr;15(4):5970-5987. PMC4013608, F1

Putative triterpenoid saponins biosynthetic pathway downstream of 2,3-oxidosqualene in I. asprella.

Candidate Homo sapiens genes, from OCR of the figure and alias matching: LSS, RPL14, IK
